Organism: Corynebacterium kroppenstedtii (strain DSM 44385 / JCM 11950 / CIP 105744 / CCUG 35717)

Sub-pathway: deamido-NAD(+) from nicotinate D-ribonucleotide
Step 1 of 1: Probable nicotinate-nucleotide adenylyltransferase, gene nadD (ckrop_1354), UniProt C4LJU0, EC 2.7.7.18
  nicotinate beta-D-ribonucleotide + ATP + H(+) = deamido-NAD(+) + diphosphate [RHEA:22860]
  Evidence for the pathway: by sequence model

Pathway: NAD(+) biosynthesis (cofactor biosynthesis) in Corynebacterium kroppenstedtii (strain DSM 44385 / JCM 11950 / CIP 105744 / CCUG 35717).
